CMPK1 (cytidine monophosphate (UMP-CMP) kinase 1, cytosolic)
Signalling relations curated in SPIKE. Organism: Homo sapiens.

Interacts with: ATG5 (Y2H) [PMID 17145710, 17353931]; EIF1B (Y2H) [PMID 17145710]; TSC22D1 (IP) [PMID 17353931]; YWHAZ [PMID 15161933]; MCC (Y2H) [PMID 17145710]; TNIK (Y2H) [PMID 17145710]; EIF6 (Y2H) [PMID 17145710, 17353931]; PRKAB1 (Y2H) [PMID 17145710, 17353931]